TNNT2 (Homo sapiens): relations recorded in PhosphoSitePlus

TNNT2 has its phosphorylation controlled by PRKCA [PMID 24116014].